Pathway figure: Multifaceted regulatory roles of KCs and hepatic stellate cells in liver regeneration
Paper: Liver regeneration: cytokine regulation targeting hepatocytes and beyond. Ting Xiao, et al. Life Med. 2026 Feb;5(1). PMC12978310, F3
Candidate Homo sapiens genes, from OCR of the figure and alias matching: IL6, TGFA, EGF, HGF, IL6R, EGFR, IHH, SMO, CTNNB1, STAT3, GLI1, GLI2, CCND1, GLI3

Caption: Multifaceted regulatory roles of KCs and hepatic stellate cells in liver regeneration. KCs, as liver-resident macrophages, secrete TNFα, IL-6, Wnt, and HB-EGF to promote hepatocyte proliferation through NF-κB, STAT3, β-catenin, and EGFR pathways. HSCs transition from a quiescent to an activated state after liver injury, subsequently releasing mitogenic factors such as HGF, EGF, and Hh ligands to stimulate hepatocyte proliferation via PI3K/Akt, ERK1/2, and hedgehog signaling pathways. Additionally, activated HSCs regulate the termination phase by secreting inhibitory cytokines such as TGFβ. KCs, Kupffer cells; HSCs, hepatic stellate cells; TNFα, tumor necrosis factor α; IL-6, interleukin 6; HB-EGF, heparin-binding epidermal growth factor-like growth factor; Hh, hedgehog; NF-κB, nuclear factor kappa-B; STAT3, signal transducer and activator of transcription 3; EGFR, epidermal growth factor receptor; ERK1/2, extracellular regulated protein kinases 1/2; TGFβ, transforming growth factor β; uPA, urokinase-type plasminogen activator. The figure was created with BioRender
